MNXR99749: Alpha-(1,3)-fucosyltransferase

Reaction: GDP + IV3-a-NeuAc,III3-a-Fuc-nLc4Cer = GDP-L-fucose + Sialyl-3-paragloboside
Not balanced or not checked.
Compounds:
- GDP (MNXM1103285; chebi:58189), C10H12N5O11P2, charge -3, SMILES NC1=NC2=C(N=CN2[C@@H]2O[C@H](COP(=O)([O-])OP(=O)([O-])[O-])[C@@H](O)[C@H]2O)C(=O)N1
- IV3-a-NeuAc,III3-a-Fuc-nLc4Cer (MNXM8780; biggM:fucacngal14acglcgalgluside_hs), C62H106N3O35, charge -1, SMILES CCCCCCCCCCCCC/C=C/[C@@H](O)[C@H](CO[C@@H]1O[C@H](CO)[C@@H](O[C@@H]2O[C@H](CO)[C@H](O)[C@H](O[C@@H]3O[C@H](CO)[C@@H](O[C@@H]4O[C@H](CO)[C@H](O)[C@H](O[C@]5(C(=O)[O-])C[C@H](O)[C@@H](NC(C)=O)[C@H]([C@H](O)[C@H](O)CO)O5)[C@H]4O)[C@H](O[C@@H]4O[C@@H](C)[C@@H](O)[C@@H](O)[C@@H]4O)[C@H]3NC(C)=O)[C@H]2O)[C@H](O)[C@H]1O)NC=O
- GDP-L-fucose (MNXM1364175; chebi:17009), C16H25N5O15P2, charge 0, SMILES C[C@@H]1OC(OP(=O)(O)OP(=O)(O)OC[C@H]2O[C@@H](N3C=NC4=C3N=C(N)NC4=O)[C@H](O)[C@@H]2O)[C@@H](O)[C@H](O)[C@@H]1O
- Sialyl-3-paragloboside (MNXM9109; biggM:acngal14acglcgalgluside_hs), C56H95N3O31*, charge -1, SMILES [*]C(=O)N[C@@H](CO[C@@H]1O[C@H](CO)[C@@H](O[C@@H]2O[C@H](CO)[C@H](O)[C@H](O[C@@H]3O[C@H](CO)[C@@H](O[C@@H]4O[C@H](CO)[C@H](O)[C@H](O[C@]5(C(=O)[O-])C[C@H](O)[C@@H](NC(C)=O)C([C@H](O)[C@H](O)CO)O5)[C@H]4O)[C@H](O)[C@H]3NC(C)=O)[C@H]2O)[C@H](O)[C@H]1O)[C@H](O)/C=C/CCCCCCCCCCCCC

The same reaction in each source database:
- BiGG FUT92g (Alpha-(1,3)-fucosyltransferase): GDP C10H12N5O11P2 + H+ + IV3-a-NeuAc,III3-a-Fuc-nLc4Cer = Sialyl-3-paragloboside + GDP-L-fucose
- BiGG HMR_0878 (4-Galactosyl-N-Acetylglucosaminide 3-Alpha-L-Fucosyltransferase): GDP C10H12N5O11P2 + H+ + IV3-a-NeuAc,III3-a-Fuc-nLc4Cer = GDP-L-fucose + Sialyl-3-paragloboside
